Pathway figure: TOR Kinase Signaling Pathway in Plants.Data from this study support the existence of the plant TOR pathway modulating plant cell growth in response to stress
Paper: Arabidopsis TARGET OF RAPAMYCIN Interacts with RAPTOR, Which Regulates the Activity of S6 Kinase in Response to Osmotic Stress Signals. Magdy M. Mahfouz, et al. Plant Cell. 2006 Feb;18(2):477-490. PMC1356553, Figure 10

Caption: TOR Kinase Signaling Pathway in Plants.Data from this study support the existence of the plant TOR pathway modulating plant cell growth in response to stress. The basic skeleton of the pathway, as illustrated above, is conserved as in other eukaryotes. It remains to be answered whether the activity of plant TOR also requires the G-β-like (GBL) protein.
